Organism: Mus musculus
Source: PhosphoSitePlus regulatory sites

Modified sites with a known effect (1):
- T196 phosphorylation: EHQVLMKtVCGTPGY | domain Pkinase | process: transcription, induced; signaling pathway regulation | note: CAMK/CREB signaling pathway regulates transcription, activity of sympathetic neurons, and bone mass accrual. | PMID 20952540

Protein: Camk4 (calcium/calmodulin-dependent protein kinase IV)
Protein type: EC 2.7.11.17; KINASE; Kinase, protein; Protein kinase, CAMK; Protein kinase, Ser/Thr (non-receptor)
UniProt: P08414
